Pathway figure: Is mitochondrial dysfunction a driving mechanism linking COPD to nonsmall cell lung carcinoma?
Paper: Is mitochondrial dysfunction a driving mechanism linking COPD to nonsmall cell lung carcinoma?. Francois Ng Kee Kwong, et al. Eur Respir Rev. 2017 Dec 31;26(146):170040. PMC9488999, F1
Text mining of the figure suggests these Homo sapiens genes: PINK1, MAVS, COPD, NLRP3, IL1B
Text mining of the figure suggests these Mus musculus genes: Pink1, Mavs, Nlrp3, Il1b

Caption: The mechanisms by which mitochondrial dysfunction in chronic obstructive pulmonary disease (COPD) lead to increased oxidative stress and inflammation, drivers of carcinogenesis. In COPD, there is an increase in mitochondrial damage as a result of the release of mitochondrial antiviral signalling protein (MAVS), reactive oxygen species (ROS) and mitochondrial DNA (mtDNA). Damaged mitochondria should undergo physiological degradation, mitophagy. However, in COPD, the Pink1/Parkin mitophagy pathway is disrupted and therefore mitophagy is impaired. The persisting damaged mitochondria are a source of oxidants and can induce the NLRP3 inflammasome pathway. IL: interleukin; DAMPs: damage-associated molecular patterns.
